Regulon: L21_leader regulon
Species: Streptococcus agalactiae 2603V/R
Database: RegPrecise 3
Biological process: Ribosome biogenesis
Regulator family: RF00559
Regulog: L21_leader - Streptococcaceae
Regulator type: RNA regulatory element
Size: 3 genes in 1 operons
Method: comparative genomics reconstruction; positions are relative to the first gene's start codon

Regulated operons:
- rplU-ysxB-rpmA. Element: ACATCCTGTGCAACC... at -115 (score 48.3). Genes: rplU (SAG1370): LSU ribosomal protein L21p; ysxB (SAG1369): FIG139598: Potential ribosomal protein; rpmA (SAG1368): LSU ribosomal protein L27p.
